Mechanisms underlying the bone damage mediated by iron deficiency and iron overload
Adverse Impact of Heavy Metals on Bone Cells and Bone Metabolism Dependently and Independently through Anemia. Shuping Zhang, et al. Adv Sci (Weinh). 2020 Oct;7(19):2000383. PMC7539179, F5

Mechanisms underlying the bone damage mediated by iron deficiency and iron overload. Both iron deficiency and iron overload can cause detrimental effects on bone metabolism upon heavy metal exposure. The HRI‐eIF2αP‐ATF4 signaling pathway might be involved in bone damage under iron deficiency via regulation of stress erythropoiesis. Dysregulated hepcidin, BMP, and IGF signaling pathways could be involved in bone damage observed under iron overload. The induction of oxidative stress, dysregulated microRNA and histone deacetylation by iron overload could contribute to dysregulated osteogenesis and osteoblastogenesis. RBC, red blood cell; ROS, reactive oxygen species; DMT‐1, divalent metal transporter 1; IGF‐1, insulin‐like growth factor 1; BMPs, bone morphogenetic proteins.

Candidate Homo sapiens genes, from OCR of the figure and alias matching: ATF4, IGF1, NFKB1, NFKB2, REL, RELA, RELB
